Fbxo9 (MGI:MGI:1918788)
GO-CAM causal activity model. Organism: Mus musculus.

Annotated activities:
- Fbxo9 acts causally upstream of or within innate immune response [PMID 19805818]
- Fbxo9 acts causally upstream of or within fat cell differentiation [PMID 23643813]